# Transcription elongation complex
Organism: Escherichia coli K-12
Complex Portal accession: CPX-5674
Assembly: Heterononamer

RNA polymerase (RNAP)-containing complex that suppresses transcription termination and accelerates the rate of transcription elongation and folding of ribosomal RNA. During elongation, the sigma factor is replaced by nupA and nupG binding to RNAP and enhances RNAP pausing at specific sites. nusA also binds to rRNA just downstream to the single stranded BOXA motif. nusB appears to enhance nusE binding to BOXA RNA and the RNA polymerase complex. NusG increases the RNA chain elongation rate.

Properties: The RNAP holoenzyme structure resembles a crab claw with two pincers that generating a cleft for template DNA entry into the enzyme active site, located at the bottom of the cleft. The rpoC subunit forms one pincer, the "clamp", and the rpoB subunit forms the other pincer. The clamp changes its position by moving between open and closed states. The formation of the rpoA dimer is the first step in RNAP biogenesis and it acts as a scaffold for assembling the two largest subunits rpoB and rpoC. One of the rpoA subunits binds only to the rpoB subunit while the second rpoA subunit largely contacts the rpoC subunit but also makes minor contacts with the rpoB subunit. The enzyme active site is formed by two double-psi beta-barrel domains, one from each of the rpoB and rpoC subunits. The NusABEG sub-complex is held together by relatively weak protein-protein and protein-RNA interactions and assembles in a highly cooperative manner. The N-terminal domains of nusA and nusG anchor this to RNAP. The nusA and nusB are linked via binding to the adjacent RNA sequences in the upstream regions of rRNA genes. nusE simultaneously binds to nusB and nusG, blocking the Rho transcription termination factor (P0AG30) binding site on the nusG C-terminal domain and thereby inhibiting Rho-mediated termination.

Gene Ontology: DNA binding (GO:0003677); DNA-directed 5'-3' RNA polymerase activity (GO:0003899); transcription elongation factor complex (GO:0008023); regulation of DNA-templated transcription, elongation (GO:0032784); rRNA binding (GO:0019843); RNA binding (GO:0003723)

Components:
magnesium(2+) (CHEBI:18420), 1 copy
zinc(2+) (CHEBI:29105), 2 copies
nusB (Transcription antitermination protein NusB, UniProt P0A780), 1 copy
rpsJ (Small ribosomal subunit protein uS10, UniProt P0A7R5), 1 copy
rpoA (DNA-directed RNA polymerase subunit alpha, UniProt P0A7Z4), 2 copies
rpoZ (DNA-directed RNA polymerase subunit omega, UniProt P0A800), 1 copy
rpoC (DNA-directed RNA polymerase subunit beta', UniProt P0A8T7), 1 copy
rpoB (DNA-directed RNA polymerase subunit beta, UniProt P0A8V2), 1 copy
nusA (Transcription termination/antitermination protein NusA, UniProt P0AFF6), 1 copy
nusG (Transcription termination/antitermination protein NusG, UniProt P0AFG0), 1 copy

EC: 2.7.7.6
Rhea reactions: RHEA:21248
PDB structures: 3d3c, 2KVQ, 6FLQ, 3d3b, 3IMQ, 6C6U
EMDB maps: EMD-7351, EMD-4275
Evidence: biological system reconstruction evidence based on inference from background scientific knowledge used in manual assertion (ECO:0005547)
References: PMID 26132790, PMID 29887376